Organism: Homo sapiens

Regulation collected from pathway and interaction resources:
1. Binding partners, no direction known: CPSF6 [HPRD, HuRI, IntAct, SPIKE; PMID 16189514, 25416956, 16713569]; IKZF3 [HuRI, IntAct; PMID 25416956, 27107012, 31515488, 32296183]; KCTD13 [HPRD, HuRI, IntAct, SPIKE; PMID 16189514, 32296183]; KRT31 [HuRI, IntAct; PMID 25416956, 32296183]; KRT40 [HuRI, IntAct; PMID 25416956, 32296183]; RBM48 [HINT, HuRI, IntAct; PMID 33509932, 33961781, 32296183]; TNFAIP1 [HuRI, IntAct; PMID 25416956, 32296183]; TRIM27 [HuRI, IntAct; PMID 25416956, 32296183]

Intercellular roles and location: intracellular

Target: ARMC7
Identifier: Q9H6L4
Protein name: Armadillo repeat-containing protein 7